MetaCyc pathway: crotonate fermentation (to acetate and cyclohexane carboxylate)

19 reactions in ModelSEED biochemistry, ordered through shared intermediates.

1. rxn01451 | (S)-3-Hydroxybutanoyl-CoA:NAD+ oxidoreductase | NAD + (S)-3-Hydroxybutyryl-CoA <=> NADH + H+ + Acetoacetyl-CoA | EC 1.1.1.211, 1.1.1.35; dG'0 2.1 +/- 1.7 kcal/mol (openTECR)
2. rxn00178 | Acetyl-CoA:acetyl-CoA C-acetyltransferase | 2 Acetyl-CoA <=> CoA + Acetoacetyl-CoA | EC 2.3.1.9; dG'0 5.7 +/- 0.6 kcal/mol (openTECR)
3. rxn02167 | (S)-3-Hydroxybutanoyl-CoA hydro-lyase | (S)-3-Hydroxybutyryl-CoA <=> H2O + Crotonyl-CoA | EC 4.2.1.-, 4.2.1.17, 4.2.1.55; dG'0 0.8 +/- 0.3 kcal/mol (openTECR)
4. rxn41271 | unnamed reaction | Acetyl-CoA + 2-Butenoate <=> Acetate + Crotonyl-CoA | EC 2.8.3.-
5. rxn00172 | Acetate:CoA ligase (ADP-forming) | ATP + CoA + Acetate <=> ADP + Phosphate + Acetyl-CoA | EC 6.2.1.13; dG'0 0.7 +/- 0.5 kcal/mol (openTECR)
6. rxn03866 | R05586 | CoA + 3-Ketopimelyl-CoA <=> Acetyl-CoA + Glutaryl-CoA | EC 2.3.1.-; dG'0 -7.4 +/- 0.4 kcal/mol (eQuilibrator)
7. rxn19839 | glutaryl-CoA dehydrogenase | Glutaryl-CoA + ETF-Oxidized <=> Glutaconyl-1-CoA + ETF-Reduced | EC 1.3.8.-
8. rxn02169 | Glutaconyl-1-CoA carboxy-lyase | H+ + Glutaconyl-1-CoA => CO2 + Crotonyl-CoA | EC 4.1.1.70, 7.2.4.e
9. rxn03872 | R05593 | H2O + 6-Oxo-2-hydroxycyclohexane-1-carboxyl-CoA <=> H+ + 3-Hydroxypimelyl-CoA | EC 3.1.2.-, 3.7.1.21
10. rxn03617 | 3-hydroxypimeloyl-CoA:NAD+ oxidoreductase | NAD + 3-Hydroxypimelyl-CoA <=> NADH + H+ + 3-Ketopimelyl-CoA | EC 1.1.1.259; dG'0 6.4 +/- 0.3 kcal/mol (eQuilibrator)
11. rxn20703 | R282-RXN.c | Cyclohexane-1-carboxyl-CoA + Acceptor <=> Cyclohex-1-ene-1-carboxyl-CoA + Donor-H2
12. rxn45524 | unnamed reaction | Cyclohex-1-ene-1-carboxyl-CoA + ETF-Oxidized <=> Cyclohexa-1,5-dienecarbonyl-CoA + ETF-Reduced | EC 1.3.8.10
13. rxn03876 | Cyclohexa-1,5-dienecarbonyl-CoA hydro-lyase | H2O + Cyclohexa-1,5-dienecarbonyl-CoA <=> 6-Hydroxycyclohex-1-enecarbonyl-CoA | EC 4.2.1.100; dG'0 -0.0 +/- 0.0 kcal/mol (openTECR)
14. rxn03863 | R05581 | NAD + 6-Hydroxycyclohex-1-enecarbonyl-CoA <=> NADH + H+ + 6-Ketoxycyclohex-1-ene-1-carboxyl-CoA | EC 1.1.1.-, 1.1.1.368; dG'0 4.6 +/- 0.7 kcal/mol (eQuilibrator)
15. rxn40437 | 6-oxocyclohex-1-ene-1-carbonyl-CoA hydro-lyase (2-hydroxy-6-oxocyclohexane-1-carbonyl-CoA-forming) | 6-Oxo-2-hydroxycyclohexane-1-carboxyl-CoA => H2O + 6-Ketoxycyclohex-1-ene-1-carboxyl-CoA | dG'0 -14.5 +/- 0.7 kcal/mol (eQuilibrator)
16. rxn40785 | unnamed reaction | H2O + Cyclohexane-1-carboxyl-CoA => CoA + H+ + Hexahydrobenzoic acid | dG'0 -7.0 +/- 0.4 kcal/mol (eQuilibrator)
17. rxn43338 | unnamed reaction | CoA => 2 Acetyl-CoA
18. rxn45019 | unnamed reaction | Cyclohexane-1-carboxyl-CoA + ETF-Oxidized <=> Cyclohex-1-ene-1-carboxyl-CoA + ETF-Reduced | EC 1.3.8.11
19. rxn20701 | R265-RXN.c | Cyclohexa-1,5-dienecarbonyl-CoA + Donor-H2 <=> Cyclohex-1-ene-1-carboxyl-CoA + Acceptor

Classes: ; Generation of Precursor Metabolite and Energy

Contains: acetate and ATP formation from acetyl-CoA II; glutaryl-CoA degradation